# C1x-C1y:*-O1a:C1x+C5x-C1x+C5x
KEGG reaction class RC00704 (atom-type changes at the reaction centre, the different atoms and the matched atoms)

## Substrate-product pairs
  Estrone / 16alpha-Hydroxyestrone
  Dehydroepiandrosterone / 16alpha-Hydroxydehydroepiandrosterone
  3-Dehydroecdysone / 3-Dehydro-2-deoxyecdysone
  Astaxanthin / Phoenicoxanthin
  Canthaxanthin / Phoenicoxanthin
  Echinenone / 3-Hydroxyechinenone
  dTDP-4-oxo-2,6-dideoxy-D-glucose / dTDP-4-oxo-2,3,6-trideoxy-D-glucose
  3'-Hydroxyechinenone / Adonixanthin

## Reactions
  Estrone + H+ + Oxygen + NADPH <=> 16alpha-Hydroxyestrone + NADP+ + H2O (R02356)
  Dehydroepiandrosterone + H+ + Oxygen + NADPH <=> 16alpha-Hydroxydehydroepiandrosterone + NADP+ + H2O (R03408)
  Echinenone + 2 Reduced ferredoxin + H+ + Oxygen <=> 3-Hydroxyechinenone + 2 Oxidized ferredoxin + H2O (R07562)
  Canthaxanthin + 2 Reduced ferredoxin + H+ + Oxygen <=> Phoenicoxanthin + 2 Oxidized ferredoxin + H2O (R07568)
  3'-Hydroxyechinenone + 2 Reduced ferredoxin + H+ + Oxygen <=> Adonixanthin + 2 Oxidized ferredoxin + H2O (R07569)
  Phoenicoxanthin + 2 Reduced ferredoxin + H+ + Oxygen <=> Astaxanthin + 2 Oxidized ferredoxin + H2O (R07572)
  3-Dehydro-2-deoxyecdysone <=> 3-Dehydroecdysone (R08139)
  dTDP-4-oxo-2,6-dideoxy-D-glucose + Reduced ferredoxin + H+ <=> dTDP-4-oxo-2,3,6-trideoxy-D-glucose + H2O + Oxidized ferredoxin (R08930)

## Pathways
  Steroid hormone biosynthesis (rn00140)
  Polyketide sugar unit biosynthesis (rn00523)
  Carotenoid biosynthesis (rn00906)
  Insect hormone biosynthesis (rn00981)
  Metabolic pathways (rn01100)
  Biosynthesis of secondary metabolites (rn01110)
  Biosynthesis of nucleotide sugars (rn01250)

## Orthologs
  cytochrome P450 family 1 subfamily A1 [EC:1.14.14.1] (K07408)
  cytochrome P450 family 1 subfamily A2 [EC:1.14.14.1] (K07409)
  cytochrome P450 family 2 subfamily B [EC:1.14.14.1] (K07412)
  cytochrome P450 family 2 subfamily C [EC:1.14.14.1] (K07413)
  cytochrome P450 family 2 subfamily D [EC:1.14.14.1] (K07414)
  cytochrome P450 family 2 subfamily E1 [EC:1.14.14.-] (K07415)
  cytochrome P450 family 3 subfamily A [EC:1.14.14.1] (K07424)
  ecdysteroid 2-hydroxylase [EC:1.14.-.-] (K10722)
  dTDP-4-dehydro-2,6-dideoxy-D-glucose 3-dehydratase [EC:4.2.1.164] (K13328)
  beta-carotene 3-hydroxylase [EC:1.14.15.24] (K15746)
  cytochrome P450 family 3 subfamily A4 [EC:1.14.13.32 1.14.14.55 1.14.14.56 1.14.14.57 1.14.14.73 1.14.14.-] (K17689)
  cytochrome P450 family 3 subfamily A5 [EC:1.14.14.1] (K17690)
  cytochrome P450 family 3 subfamily A7 [EC:1.14.14.1] (K17691)
  beta-carotene 4-ketolase/3-hydroxylase [EC:1.14.99.63 1.14.15.24 1.14.99.-] (K23037)
